Potential Citrate Shunt in Erythrocytes of PKAN Patients Caused by Mutations in Pantothenate Kinase 2
A Potential Citrate Shunt in Erythrocytes of PKAN Patients Caused by Mutations in Pantothenate Kinase 2. Maike Werning, et al. Biomolecules. 2022 Feb;12(2):325. PMC8869601, F6

Pathway model of a potential citrate shunt in PKAN erythrocytes. In erythrocytes, citrate imported from the plasma is the only source for the acetyl moiety in acetyl-CoA, which is the primary building block for fatty acid synthesis and essential for post-translational modifications. Its formation is mediated by ACLY under consumption of ATP and citrate. Depletion of CoA largely impairs this reaction in PKAN erythrocytes. An alternative citrate pathway via ACO1 and IDH1 is preferably active in PKAN erythrocytes since metabolites of this route were found to be altered accordingly. Metabolites with normal abundances are in black, pathways are in italic green font. Altered metabolites are shown in red, normal font indicates decreased and bold fonts increased levels. Pathways that are strongly affected in PKAN erythrocytes are indicated with dotted lines and arrow heads in red. The red cross indicates absent/inactive PANK2 protein due to the genetic condition. Black arcs indicate potential inhibition of G6PD by elevated NADPH/NADP+ ratios and of PFK by increased citrate and ATP levels. The following enzyme acronyms are used: aconitate hydratase (ACO1), isocitrate dehydrogenase (IDH1), aspartate-aminotransferase (GOT1), ATP-citrate synthase (ACLY), α-hydroxyglutarate dehydrogenase (L2HGDH), glucose-6-phosphate isomerase (GPI), glucose-6-phosphate dehydrogenase (G6PD), phosphofructokinase (PFK), and pantothenate kinase 2 (PANK2).

Candidate Homo sapiens genes, from OCR of the figure and alias matching: GPI, G6PD, IDH1, ACO1, GOT1, ACLY, L2HGDH, PANK2
